Automatic matches of the figure's words to Homo sapiens gene names (unchecked): DGCR8, DROSHA, XPO5, RAN

Caption: Canonical pathway of miRNA biogenesis. (A) Nuclear Processing: The process initiates with the transcription of primary miRNA (pri-miRNA) by RNA Polymerase II/III. The Microprocessor complex, comprising the RNase III enzyme Drosha and the cofactor DGCR8, cleaves the pri-miRNA into a hairpin-structured precursor miRNA (pre-miRNA) of approximately 70 nucleotides. (B) Nuclear Export: The pre-miRNA is recognized by Exportin-5 (XPO5) in a Ran-GTP-dependent manner and translocated from the nucleus to the cytoplasm. (C) Cytoplasmic Processing: In the cytoplasm, the RNase III enzyme Dicer, associated with TRBP, cleaves the terminal loop of the pre-miRNA, generating a mature miRNA duplex (~ 22 nucleotides). (D) RISC Loading: The functional strand (guide strand, typically 5p or 3p depending on thermodynamic stability) is loaded into the Argonaute (AGO) protein to form the RNA-induced silencing complex (RISC), while the passenger strand is degraded. The RISC then targets complementary mRNA sequences to induce translational repression or mRNA degradation
Paper: Exercise-associated microRNA programs as candidate modulators and biomarkers in glioblastoma: a narrative review. Tianlun Zheng, et al. Discov Oncol. 2026 Dec;17(NA). PMC13133296, F1
Pathway figure: Canonical pathway of miRNA biogenesis
